# mediator of RNA polymerase II transcription subunit 24
KEGG ortholog K15167
Symbol: MED24

## Pathways
Thyroid hormone signaling pathway (map04919)

## Functional classification
KEGG Orthology (KO) > Brite Hierarchies > Protein families: genetic information processing > Transcription machinery
Transcription machinery > Eukaryotic type > RNA polymerase II system > Mediator complex > Other mediators

## Genes in model organisms
Homo sapiens (human): MED24
Mus musculus (house mouse): Med24
Drosophila melanogaster (fruit fly): MED24
Rattus norvegicus (rat): Med24
Danio rerio (zebrafish): med24

## Cross-references
GO: 0030374 0042809 0046966

## References
Wang Q et al. A coregulatory role for the TRAP-mediator complex in androgen receptor-mediated gene expression. J Biol Chem 277:42852-8 (2002) doi:10.1074/jbc.M206061200
Baek HJ et al. Human Mediator enhances basal transcription by facilitating recruitment of transcription factor IIB during preinitiation complex assembly. J Biol Chem 281:15172-81 (2006) doi:10.1074/jbc.M601983200
